MNXR193375: reaction in the MetaNetX namespace

Reaction: 3-amino-2,4-dihydroxybenzoylsulfanide + platensicyl-CoA + H(+) = thioplatensimycin + CoA
Mass and charge balanced.
Compounds:
- 3-amino-2,4-dihydroxybenzoylsulfanide (MNXM1132429; metacycM:CPD-23569), C7H6NO3S, charge -1, SMILES NC1=C(O)C(C(=O)[S-])=CC=C1O
- platensicyl-CoA (MNXM1132432; metacycM:CPD-23574), C38H52N7O19P3S, charge -4, SMILES CC(C)(COP(=O)([O-])OP(=O)([O-])OC[C@H]1O[C@@H](N2C=NC3=C2N=CN=C3N)[C@H](O)[C@@H]1OP(=O)([O-])[O-])[C@@H](O)C(=O)NCCC(=O)NCCSC(=O)CC[C@]1(C)C(=O)C=C[C@]23C[C@H]4C[C@H](O[C@@]4(C)C2)[C@H]31
- H(+) (MNXM1; mnx:PROTON), H, charge 1, SMILES [H+]
- thioplatensimycin (MNXM1132430; metacycM:CPD-23570), C24H27NO6S, charge 0, SMILES C[C@]12C[C@@]34C=CC(=O)[C@@](C)(CCC(=O)NC5=C(O)C=CC(C(=O)S)=C5O)[C@@H]3[C@H](C[C@@H]1C4)O2
- CoA (MNXM727276; chebi:57287), C21H32N7O16P3S, charge -4, SMILES CC(C)(COP(=O)([O-])OP(=O)([O-])OC[C@H]1O[C@@H](N2C=NC3=C2N=CN=C3N)[C@H](O)[C@@H]1OP(=O)([O-])[O-])[C@@H](O)C(=O)NCCC(=O)NCCS

The same reaction in each source database:
- MetaCyc RXN-21739: 3-amino-2,4-dihydroxybenzoylsulfanide + platensicyl-CoA + H+ => thioplatensimycin + coenzyme A
